Curated chemical-gene interactions, Comparative Toxicogenomics Database (part 25 of 28)
Organism: Homo sapiens

- Acetylcysteine inhibits the reaction [[the compound Chloride results in increased abundance of the compound] which results in increased cell chemotaxis], in PC-3 Cells (PMID 34687772)
- Acetylcysteine inhibits the reaction [[the compound Chloride results in increased abundance of the compound] which results in increased cell chemotaxis], in Prostate, Cell Line, Tumor (PMID 34687772)
- ATG5 protein affects the reaction [[the compound Chloride results in increased abundance of the compound] which results in increased cell chemotaxis], in Tongue, Epithelial Cells, Cell Line, Tumor (PMID 31319114)
- [the compound Chloride results in increased abundance of the compound] which results in decreased cell chemotaxis, in Placenta, Trophoblasts, Cell Line (PMID 33422613)
- [the compound Chloride results in increased abundance of the compound] which results in increased cell chemotaxis, in Tongue, Epithelial Cells, Cell Line, Tumor (PMID 31319114)
- [the compound Chloride results in increased abundance of the compound] which results in increased cell chemotaxis, in PC-3 Cells (PMID 34687772)
- [the compound Chloride results in increased abundance of the compound] which results in increased cell chemotaxis, in Prostate, Cell Line, Tumor (PMID 34687772)
- the compound results in decreased cell chemotaxis, in Placenta, Cell Line (PMID 33559965)
- the compound results in increased cell chemotaxis, in HCT116 Cells (PMID 34488496)
- the compound results in increased cell chemotaxis, in Colon, Cell Line, Tumor (PMID 34488496)
- Resveratrol inhibits the reaction [the compound results in increased cell chemotaxis], in HCT116 Cells (PMID 34488496)
- Resveratrol inhibits the reaction [the compound results in increased cell chemotaxis], in Colon, Cell Line, Tumor (PMID 34488496)
- [the compound co-treated with Fluorouracil] affects cell cycle, in MCF-7 Cells (PMID 23941782)
- the compound affects cell death, in Hep G2 Cells (PMID 23578882)
- the compound affects cell death, in Liver, Cell Line (PMID 23578882)
- [the compound Chloride results in increased abundance of the compound] which results in increased cell death, in Hep G2 Cells (PMID 33497711)
- the compound results in increased cell death, in Hep G2 Cells (PMID 27005776)
- the compound results in increased cell death, in Kidney Tubules, Proximal, Cells, Cultured (PMID 27005776)
- the compound results in increased cell death, in Kidney Tubules, Proximal, Cell Line (PMID 27005776)
- Hydrogen Peroxide promotes the reaction [the compound affects cell death], in Hep G2 Cells (PMID 23578882)
- Hydrogen Peroxide promotes the reaction [the compound affects cell death], in Liver, Cell Line (PMID 23578882)
- [SLC47A1 protein results in increased susceptibility to the compound] which results in increased cell death, in HEK293 Cells (PMID 27871888)
- [SLC47A2 protein results in increased susceptibility to the compound] which results in increased cell death, in HEK293 Cells (PMID 27871888)
- the compound affects the reaction [XAF1 protein affects cell growth], in Breast, Cell Line, Tumor (PMID 28507149)
- 2-(4-morpholinyl)-8-phenyl-4H-1-benzopyran-4-one inhibits the reaction [the compound results in increased cell migration], in Bronchi, Epithelial Cells, Cell Line (PMID 22884995)
- Acetylcysteine inhibits the reaction [[the compound Chloride results in increased abundance of the compound] which results in increased cell migration], in PC-3 Cells (PMID 34687772)
- Acetylcysteine inhibits the reaction [[the compound Chloride results in increased abundance of the compound] which results in increased cell migration], in Prostate, Cell Line, Tumor (PMID 34687772)
- [the compound Chloride results in increased abundance of the compound] which results in increased cell migration, in PC-3 Cells (PMID 34687772)
- [the compound Chloride results in increased abundance of the compound] which results in increased cell migration, in Prostate, Cell Line, Tumor (PMID 34687772)
- the compound results in decreased cell migration, in Placenta, Cell Line (PMID 33559965)
- the compound results in increased cell migration, in Bronchi, Epithelial Cells, Cell Line (PMID 22884995)
- the compound results in increased cell migration, in A549 Cells (PMID 31437537)
- the compound results in increased cell migration, in Lung, Cell Line, Tumor (PMID 31437537)
- the compound results in increased cell migration, in HCT116 Cells (PMID 34488496)
- the compound results in increased cell migration, in Colon, Cell Line, Tumor (PMID 34488496)
- FH535 inhibits the reaction [the compound results in increased cell migration], in Bronchi, Epithelial Cells, Cell Line (PMID 22884995)
- Resveratrol inhibits the reaction [the compound results in increased cell migration], in HCT116 Cells (PMID 34488496)
- Resveratrol inhibits the reaction [the compound results in increased cell migration], in Colon, Cell Line, Tumor (PMID 34488496)
- SB 216763 promotes the reaction [the compound results in increased cell migration], in Bronchi, Epithelial Cells, Cell Line (PMID 22884995)
- SOD2 protein inhibits the reaction [the compound results in increased cell migration], in Bronchi, Epithelial Cells, Cell Line (PMID 22884995)
- TGIF1 protein affects the reaction [the compound results in increased cell migration], in A549 Cells (PMID 31437537)
- TGIF1 protein affects the reaction [the compound results in increased cell migration], in Lung, Cell Line, Tumor (PMID 31437537)
- 2-(2-amino-3-methoxyphenyl)-4H-1-benzopyran-4-one inhibits the reaction [the compound affects cell population proliferation], in Uterus, Muscle, Smooth, Cells, Cultured (PMID 25343777)
- 2-(2-amino-3-methoxyphenyl)-4H-1-benzopyran-4-one inhibits the reaction [the compound affects cell population proliferation], in Uterus, Muscle, Smooth, Tumor Cells, Cultured (PMID 25343777)
- 2-(2-chloro-4-iodophenylamino)-N-cyclopropylmethoxy-3,4-difluoro-5-bromobenzamide inhibits the reaction [the compound results in increased cell population proliferation], in MCF-7 Cells (PMID 26006730)
- Acetylcysteine inhibits the reaction [the compound results in increased cell population proliferation], in Lung, Cell Line (PMID 27071802)
- the compound affects cell population proliferation, in Uterus, Muscle, Smooth, Cells, Cultured (PMID 25343777)
- the compound affects cell population proliferation, in Uterus, Muscle, Smooth, Tumor Cells, Cultured (PMID 25343777)
- [the compound Chloride results in increased abundance of the compound] which results in decreased cell population proliferation, in Trophoblasts, Cell Line, Transformed (PMID 33146651)
- [the compound Chloride results in increased abundance of the compound] which results in increased cell population proliferation, in MCF-7 Cells (PMID 31689473)
- [the compound Chloride results in increased abundance of the compound] which results in increased cell population proliferation, in Hepatocytes, Cell Line, Transformed (PMID 36602393)
- [the compound Chloride results in increased abundance of the compound] which results in increased cell population proliferation, in Hep G2 Cells, Cell Line, Transformed (PMID 36602393)
- [the compound Chloride results in increased abundance of the compound] which results in increased cell population proliferation, in Hepatocytes, Cell Line, Tumor (PMID 36602393)
- the compound results in decreased cell population proliferation, in Neural Stem Cells, Cell Line (PMID 22634143)
- the compound results in decreased cell population proliferation, in Human Umbilical Vein Endothelial Cells (PMID 22677345)
- the compound results in decreased cell population proliferation, in HEK293 Cells (PMID 21787653)
- the compound results in decreased cell population proliferation, in Kidney Tubules, Proximal, Epithelial Cells, Cell Line, Transformed (PMID 33857584)
- the compound results in increased cell population proliferation, in MCF-7 Cells (PMID 26006730, 8207012)
- the compound results in increased cell population proliferation, in Lung, Cell Line (PMID 27071802)
- [ESR1 protein results in increased susceptibility to [the compound Chloride results in increased abundance of the compound]] which results in increased cell population proliferation, in Breast, Cell Line, Tumor (PMID 31689473)
- Fulvestrant inhibits the reaction [the compound results in increased cell population proliferation], in MCF-7 Cells (PMID 26006730)
- Fulvestrant inhibits the reaction [[ESR1 protein results in increased susceptibility to [the compound Chloride results in increased abundance of the compound]] which results in increased cell population proliferation], in Breast, Cell Line, Tumor (PMID 31689473)
- GSTP1 mutant form promotes the reaction [the compound results in decreased cell population proliferation], in HEK293 Cells (PMID 21787653)
- MIR363 mRNA promotes the reaction [the compound results in decreased cell population proliferation], in Kidney Tubules, Proximal, Epithelial Cells, Cell Line, Transformed (PMID 33857584)
- MT2A protein affects the reaction [[the compound Chloride results in increased abundance of the compound] which results in decreased cell population proliferation], in Trophoblasts, Cell Line, Transformed (PMID 33146651)
- RTKI cpd inhibits the reaction [the compound results in increased cell population proliferation], in MCF-7 Cells (PMID 26006730)
- [the compound Chloride results in increased abundance of the compound] which results in decreased cell-substrate adhesion, in Placenta, Trophoblasts, Cell Line (PMID 33422613)
- [2-bromopalmitate affects cellular cadmium ion homeostasis] which results in decreased uptake of the compound, in Lung, Fibroblasts, Cell Line, Intracellular Space (PMID 38195004)
- [Lipopolysaccharides affects cellular cadmium ion homeostasis] which results in increased abundance of the compound, in THP-1 Cells, Macrophages (PMID 27496894)
- [Lipopolysaccharides affects cellular cadmium ion homeostasis] which results in increased import of the compound, in THP-1 Cells (PMID 27496894)
- 7-methyl-5-(1-((3-(trifluoromethyl)phenyl)acetyl)-2,3-dihydro-1H-indol-5-yl)-7H-pyrrolo(2,3-d)pyrimidin-4-amine inhibits the reaction [[[the compound Chloride results in increased abundance of the compound] which affects cellular calcium ion homeostasis] which results in increased abundance of Calcium], in Hep G2 Cells, Intracellular Space (PMID 37300854)
- Acetylcysteine inhibits the reaction [[[the compound Chloride results in increased abundance of the compound] which affects cellular calcium ion homeostasis] which results in increased abundance of Calcium], in Hep G2 Cells, Intracellular Space (PMID 37300854)
- the compound affects cellular calcium ion homeostasis, in Breast, Epithelial Cells, Cell Line, Cytosol (PMID 32080757)
- the compound affects cellular calcium ion homeostasis, in Pancreas, Epithelial Cells, Cell Line, Cytosol (PMID 32080757)
- the compound affects cellular calcium ion homeostasis, in Placenta, Cell Line (PMID 33559965)
- [the compound Chloride results in increased abundance of the compound] promotes the reaction [[Palmitic Acid affects cellular calcium ion homeostasis] which results in increased abundance of Calcium], in Hep G2 Cells, Intracellular Space (PMID 39296152)
- [the compound Chloride results in increased abundance of the compound] which affects cellular calcium ion homeostasis, in Prostate, Epithelial Cells, Cell Line, Intracellular Space (PMID 28176351)
- [the compound Chloride results in increased abundance of the compound] which affects cellular calcium ion homeostasis, in Hep G2 Cells, Cytosol (PMID 34516972)
- [the compound Chloride results in increased abundance of the compound] which affects cellular calcium ion homeostasis, in Hep G2 Cells, Endoplasmic Reticulum (PMID 34516972)
- [the compound Chloride results in increased abundance of the compound] which affects cellular calcium ion homeostasis, in Hep G2 Cells, Intracellular Space (PMID 37300854, 39296152)
- [[the compound Chloride results in increased abundance of the compound] which affects cellular calcium ion homeostasis] which results in decreased abundance of Calcium, in Hep G2 Cells, Endoplasmic Reticulum (PMID 34516972)
- [[the compound Chloride results in increased abundance of the compound] which affects cellular calcium ion homeostasis] which results in increased abundance of Calcium, in Hep G2 Cells, Cytosol (PMID 34516972)
- [[the compound Chloride results in increased abundance of the compound] which affects cellular calcium ion homeostasis] which results in increased abundance of Calcium, in Hep G2 Cells, Intracellular Space (PMID 37300854, 39296152)
- TRPM7 protein affects the reaction [the compound affects cellular calcium ion homeostasis], in Breast, Epithelial Cells, Cell Line, Cytosol (PMID 32080757)
- TRPM7 protein affects the reaction [the compound affects cellular calcium ion homeostasis], in Pancreas, Epithelial Cells, Cell Line, Cytosol (PMID 32080757)
- [2,2',4,4'-tetrabromodiphenyl ether co-treated with the compound] results in decreased cellular metabolic process, in HEK293 Cells (PMID 37357614)
- 2-(5-benzo(1,3)dioxol-5-yl-2-tert-butyl-3H-imidazol-4-yl)-6-methylpyridine hydrochloride inhibits the reaction [[the compound Chloride results in increased abundance of the compound] which results in decreased cellular metabolic process], in Kidney Tubules, Proximal, Cell Line, Transformed (PMID 30804470)
- 3-methyladenine inhibits the reaction [[the compound Chloride results in increased abundance of the compound] which results in increased cellular metabolic process], in A549 Cells (PMID 36336208)
- 3-methyladenine inhibits the reaction [[the compound Chloride results in increased abundance of the compound] which results in increased cellular metabolic process], in Embryo, Mammalian, Lung, Fibroblasts, Cell Line (PMID 36336208)
- 4-(5-benzo(1,3)dioxol-5-yl-4-pyridin-2-yl-1H-imidazol-2-yl)benzamide inhibits the reaction [[the compound Chloride results in increased abundance of the compound] which results in decreased cellular metabolic process], in Kidney Tubules, Proximal, Cell Line, Transformed (PMID 30804470)
- 4-(6-bromo-1,3-benzodioxol-5-yl)-3a,4,5,9b-3H-cyclopenta(c)quinoline inhibits the reaction [[the compound Chloride results in increased abundance of the compound] which results in increased cellular metabolic process], in Uterus, Cell Line, Tumor (PMID 31468104)
- 6,7-dimethyl-2-(2E)-3-(1-methyl-2-phenyl-1H-pyrrolo(2,3-b)pyridin-3-yl-prop-2-enoyl)-1,2,3,4-tetrahydroisoquinoline hydrochloride inhibits the reaction [[the compound Chloride results in increased abundance of the compound] which results in decreased cellular metabolic process], in Kidney Tubules, Proximal, Cell Line, Transformed (PMID 30804470)
- 6-hydroxy-2,5,7,8-tetramethylchroman-2-carboxylic acid inhibits the reaction [[the compound Chloride results in increased abundance of the compound] which results in decreased cellular metabolic process], in Kidney Tubules, Proximal, Cell Line, Transformed (PMID 30804470)
- 7-methyl-5-(1-((3-(trifluoromethyl)phenyl)acetyl)-2,3-dihydro-1H-indol-5-yl)-7H-pyrrolo(2,3-d)pyrimidin-4-amine inhibits the reaction [[the compound Chloride results in increased abundance of the compound] which results in decreased cellular metabolic process], in Neurons, Cell Line, Tumor (PMID 37300869)
- Acetylcysteine inhibits the reaction [[the compound Chloride results in increased abundance of the compound] which results in decreased cellular metabolic process], in Neurons, Cell Line, Tumor (PMID 37300869)
- Acetylcysteine inhibits the reaction [[the compound Chloride results in increased abundance of the compound] which results in decreased cellular metabolic process], in Hep G2 Cells (PMID 37300854)
- ACVR1B protein affects the reaction [[the compound Chloride results in increased abundance of the compound] which results in decreased cellular metabolic process], in Kidney Tubules, Proximal, Cell Line, Transformed (PMID 30804470)
- Asian ginseng inhibits the reaction [[cadmium sulfate results in increased abundance of the compound] which results in decreased cellular metabolic process], in A549 Cells (PMID 36090678)
- ATG5 protein affects the reaction [[the compound Chloride results in increased abundance of the compound] which results in increased cellular metabolic process], in Tongue, Epithelial Cells, Cell Line, Tumor (PMID 31319114)
- AZD3965 inhibits the reaction [[the compound Chloride results in increased abundance of the compound] which results in increased cellular metabolic process], in A549 Cells (PMID 36336208)
- benzyloxycarbonylvalyl-alanyl-aspartyl fluoromethyl ketone inhibits the reaction [[the compound Chloride results in increased abundance of the compound] which results in decreased cellular metabolic process], in Kidney Tubules, Proximal, Cell Line, Transformed (PMID 30804470)
- benzyloxycarbonylvalyl-alanyl-aspartyl fluoromethyl ketone inhibits the reaction [the compound results in decreased cellular metabolic process], in Embryonic Stem Cells, Myocytes, Cardiac, Cells, Cultured (PMID 29993192)
- the compound affects cellular metabolic process, in Granulosa Cells, Cell Line, Tumor (PMID 38290317)
- [the compound affects cellular metabolic process] which affects the abundance of 10-propargyl-10-deazaaminopterin, in Granulosa Cells, Cell Line, Tumor (PMID 38290317)
- [the compound affects cellular metabolic process] which affects the abundance of 3'-O-methyladenosine, in Granulosa Cells, Cell Line, Tumor (PMID 38290317)
- [the compound affects cellular metabolic process] which affects the abundance of 9-(S)-(3-hydroxy-2-(phosphonomethoxy)propyl)adenine, in Granulosa Cells, Cell Line, Tumor (PMID 38290317)
- [the compound affects cellular metabolic process] which affects the abundance of Adenosine, in Granulosa Cells, Cell Line, Tumor (PMID 38290317)
- [the compound affects cellular metabolic process] which affects the abundance of benzoyl L-arginine methyl ester, in Granulosa Cells, Cell Line, Tumor (PMID 38290317)
- [the compound affects cellular metabolic process] which affects the abundance of caffeic acid, in Granulosa Cells, Cell Line, Tumor (PMID 38290317)
- [the compound affects cellular metabolic process] which affects the abundance of chelocardin, in Granulosa Cells, Cell Line, Tumor (PMID 38290317)
- [the compound affects cellular metabolic process] which affects the abundance of cycluron, in Granulosa Cells, Cell Line, Tumor (PMID 38290317)
- [the compound affects cellular metabolic process] which affects the abundance of Gabapentin, in Granulosa Cells, Cell Line, Tumor (PMID 38290317)
- [the compound affects cellular metabolic process] which affects the abundance of Guanosine, in Granulosa Cells, Cell Line, Tumor (PMID 38290317)
- [the compound affects cellular metabolic process] which affects the abundance of leucyl-phenylalanine, in Granulosa Cells, Cell Line, Tumor (PMID 38290317)
- [the compound affects cellular metabolic process] which affects the abundance of methyl 2,5-dihydroxycinnamate, in Granulosa Cells, Cell Line, Tumor (PMID 38290317)
- [the compound affects cellular metabolic process] which affects the abundance of metioprim, in Granulosa Cells, Cell Line, Tumor (PMID 38290317)
- [the compound affects cellular metabolic process] which affects the abundance of Muramic Acids, in Granulosa Cells, Cell Line, Tumor (PMID 38290317)
- [the compound affects cellular metabolic process] which affects the abundance of ribose-5-phosphate, in Granulosa Cells, Cell Line, Tumor (PMID 38290317)
- [the compound affects cellular metabolic process] which affects the abundance of ribulose-1,5 diphosphate, in Granulosa Cells, Cell Line, Tumor (PMID 38290317)
- [the compound affects cellular metabolic process] which affects the abundance of salicylamide, in Granulosa Cells, Cell Line, Tumor (PMID 38290317)
- [the compound affects cellular metabolic process] which affects the abundance of sapropterin, in Granulosa Cells, Cell Line, Tumor (PMID 38290317)
- [the compound affects cellular metabolic process] which affects the abundance of tributyl phosphate, in Granulosa Cells, Cell Line, Tumor (PMID 38290317)
- [the compound Chloride results in increased abundance of the compound] affects the reaction [[Air Pollutants results in increased abundance of Particulate Matter analog] which affects cellular metabolic process], in Bronchi, Epithelial Cells, Cell Line, Transformed (PMID 38156290)
- [the compound Chloride results in increased abundance of the compound] inhibits the reaction [[Air Pollutants results in increased abundance of Particulate Matter] which results in decreased cellular metabolic process], in Bronchi, Epithelial Cells, Cell Line, Transformed (PMID 38156290)
- [the compound Chloride results in increased abundance of the compound] inhibits the reaction [Aldosterone results in decreased cellular metabolic process], in Liver, Cell Line, Tumor (PMID 29957541)
- [the compound Chloride results in increased abundance of the compound] inhibits the reaction [Dihydrotestosterone results in increased cellular metabolic process], in Human Umbilical Vein Endothelial Cells (PMID 30478740)
- [the compound Chloride results in increased abundance of the compound] inhibits the reaction [[Vehicle Emissions results in increased abundance of Particulate Matter] which results in increased cellular metabolic process], in Bronchi, Epithelial Cells, Cell Line, Transformed (PMID 38156290)
- [the compound Chloride results in increased abundance of the compound] which results in decreased cellular metabolic process, in Neurons, Cell Line, Tumor (PMID 33774064, 37300869)
- [the compound Chloride results in increased abundance of the compound] which results in decreased cellular metabolic process, in U937 Cells (PMID 28949029)
- [the compound Chloride results in increased abundance of the compound] which results in decreased cellular metabolic process, in HeLa Cells (PMID 32142837)
- [the compound Chloride results in increased abundance of the compound] which results in decreased cellular metabolic process, in Fibroblasts, Cell Line, Transformed (PMID 32142837)
- [the compound Chloride results in increased abundance of the compound] which results in decreased cellular metabolic process, in Kidney Tubules, Proximal, Epithelial Cells, Cell Line, Transformed (PMID 34510229)
- [the compound Chloride results in increased abundance of the compound] which results in decreased cellular metabolic process, in Adipocytes, Cells, Cultured (PMID 35301059)
- [the compound Chloride results in increased abundance of the compound] which results in decreased cellular metabolic process, in Placenta, Cell Line, Tumor (PMID 35384129, 35908931)
- [the compound Chloride results in increased abundance of the compound] which results in decreased cellular metabolic process, in Hep G2 Cells (PMID 37300854)
- [the compound Chloride results in increased abundance of the compound] which results in decreased cellular metabolic process, in Bronchi, Epithelial Cells, Cell Line, Transformed (PMID 38156290)
- [the compound Chloride results in increased abundance of the compound] which results in decreased cellular metabolic process, in Kidney Tubules, Proximal, Cell Line, Transformed (PMID 30804470, 35413622)
- [the compound Chloride results in increased abundance of the compound] which results in decreased cellular metabolic process, in THP-1 Cells, Macrophages (PMID 26370970)
- [the compound Chloride results in increased abundance of the compound] which results in increased cellular metabolic process, in Uterus, Cell Line, Tumor (PMID 31468104)
- [the compound Chloride results in increased abundance of the compound] which results in increased cellular metabolic process, in Tongue, Epithelial Cells, Cell Line, Tumor (PMID 31319114)
- [the compound Chloride results in increased abundance of the compound] which results in increased cellular metabolic process, in Prostate, Epithelial Cells, Cell Line (PMID 28176351)
- [the compound Chloride results in increased abundance of the compound] which results in increased cellular metabolic process, in A549 Cells (PMID 36336208)
- [the compound Chloride results in increased abundance of the compound] which results in increased cellular metabolic process, in Embryo, Mammalian, Lung, Fibroblasts, Cell Line (PMID 36336208)
- [the compound Chloride results in increased abundance of the compound] which results in increased cellular metabolic process, in Hepatocytes, Cell Line, Transformed (PMID 36602393)
- [the compound Chloride results in increased abundance of the compound] which results in increased cellular metabolic process, in Hepatocytes, Cell Line, Tumor (PMID 36602393)
- [the compound Chloride results in increased abundance of the compound] which results in increased cellular metabolic process, in Hep G2 Cells (PMID 36602393)
- [the compound co-treated with 2,2',4,4'-tetrabromodiphenyl ether] results in decreased cellular metabolic process, in Kidney Tubules, Cell Line (PMID 37357614)
- the compound results in decreased cellular metabolic process, in A549 Cells (PMID 31154059)
- the compound results in decreased cellular metabolic process, in Lung, Cell Line, Tumor (PMID 31154059)
- the compound results in decreased cellular metabolic process, in Lung, Cell Line (PMID 31154059)
- the compound results in decreased cellular metabolic process, in Placenta, Cell Line (PMID 33559965)
- the compound results in decreased cellular metabolic process, in Kidney Tubules, Proximal, Epithelial Cells, Cell Line, Transformed (PMID 33857584, 35100813)
- the compound results in decreased cellular metabolic process, in Stem Cells, Neurons (PMID 31953414)
- the compound results in decreased cellular metabolic process, in HEK293 Cells (PMID 37357614)
- the compound results in decreased cellular metabolic process, in Kidney Tubules, Cell Line (PMID 37357614)
- the compound results in decreased cellular metabolic process, in Kidney Tubules, Proximal, Cell Line, Transformed (PMID 26912277)
- the compound results in decreased cellular metabolic process, in Hep G2 Cells (PMID 39778647)
- the compound results in decreased cellular metabolic process, in Embryonic Stem Cells, Myocytes, Cardiac, Cells, Cultured (PMID 29993192)
- the compound results in decreased cellular metabolic process, in Blood, Cells, Cultured (PMID 28595784)
- the compound results in decreased cellular metabolic process, in Mesenchymal Stem Cells (PMID 31035011)
- the compound results in increased cellular metabolic process, in MCF-7 Cells (PMID 34773240)
- [cadmium sulfate results in increased abundance of the compound] which results in decreased cellular metabolic process, in Bronchi, Epithelial Cells, Cell Line, Transformed (PMID 39725363)
- [cadmium sulfate results in increased abundance of the compound] which results in decreased cellular metabolic process, in A549 Cells (PMID 36090678)
- Catechin inhibits the reaction [the compound results in decreased cellular metabolic process], in Embryonic Stem Cells, Myocytes, Cardiac, Cells, Cultured (PMID 29993192)
- Cyclosporine inhibits the reaction [[the compound Chloride results in increased abundance of the compound] which results in decreased cellular metabolic process], in Kidney Tubules, Proximal, Cell Line, Transformed (PMID 30804470)
- Deferoxamine inhibits the reaction [[the compound Chloride results in increased abundance of the compound] which results in decreased cellular metabolic process], in Kidney Tubules, Proximal, Cell Line, Transformed (PMID 30804470)
- fenvalerate inhibits the reaction [[the compound Chloride results in increased abundance of the compound] which results in decreased cellular metabolic process], in U937 Cells (PMID 28949029)
- ferrostatin-1 inhibits the reaction [[the compound Chloride results in increased abundance of the compound] which results in decreased cellular metabolic process], in Kidney Tubules, Proximal, Cell Line, Transformed (PMID 30804470)
- Flutamide inhibits the reaction [[the compound Chloride results in increased abundance of the compound] which results in increased cellular metabolic process], in Prostate, Epithelial Cells, Cell Line (PMID 28176351)
- FOXO3 protein affects the reaction [4-(5-benzo(1,3)dioxol-5-yl-4-pyridin-2-yl-1H-imidazol-2-yl)benzamide inhibits the reaction [[the compound Chloride results in increased abundance of the compound] which results in decreased cellular metabolic process]], in Kidney Tubules, Proximal, Cell Line, Transformed (PMID 30804470)
- FOXO3 protein affects the reaction [[the compound Chloride results in increased abundance of the compound] which results in decreased cellular metabolic process], in Kidney Tubules, Proximal, Cell Line, Transformed (PMID 30804470)
- GJA1 protein affects the reaction [[the compound Chloride results in increased abundance of the compound] which results in increased cellular metabolic process], in Prostate, Epithelial Cells, Cell Line (PMID 28176351)
- GPER1 protein affects the reaction [[the compound Chloride results in increased abundance of the compound] which results in increased cellular metabolic process], in Uterus, Cell Line, Tumor (PMID 31468104)
- [Lactic Acid co-treated with [the compound Chloride results in increased abundance of the compound]] results in increased cellular metabolic process, in A549 Cells (PMID 36336208)
- [Lead co-treated with the compound co-treated with Mercury co-treated with Copper co-treated with Zinc co-treated with Manganese co-treated with Chromium co-treated with Nickel] results in decreased cellular metabolic process, in Hepatocytes, Cell Line (PMID 29115570)
- Luteolin inhibits the reaction [[Lead co-treated with the compound co-treated with Mercury co-treated with Copper co-treated with Zinc co-treated with Manganese co-treated with Chromium co-treated with Nickel] results in decreased cellular metabolic process], in Hepatocytes, Cell Line (PMID 29115570)

Compound: Cadmium (MeSH D002104)
